Reaction: beta-Alanyl-CoA <-> NH3 + Acryloyl-CoA (SABIO-RK)
Pathways: beta-Alanine metabolism; Nitrogen metabolism; Propanoate metabolism
KEGG Reaction: R03046